Kinase: RPS6KA3 (ribosomal protein S6 kinase A3)
Species: Bos taurus
Database: PhosphoSitePlus kinase-substrate dataset
Notation: residue and position, then seven residues on each side, with modifiable residues in lower case

Substrates (1):
- PFKFB2 (6-phosphofructo-2-kinase/fructose-2,6-biphosphatase 2): S484 IRRPRNYsVGSRPLQ (in vitro, human kinase); S467 PVRMRRNsFTPLSSS (in vitro, human kinase)
